Pathway: L-proline biosynthesis
Organism: Clostridium kluyveri (strain ATCC 8527 / DSM 555 / NBRC 12016 / NCIMB 10680 / K1)

Class: Amino-acid biosynthesis

Sub-pathway: L-glutamate 5-semialdehyde from L-glutamate
Step 2 of 2: Gamma-glutamyl phosphate reductase, gene proA (CKL_2735), UniProt A5N0V1, EC 1.2.1.41
  L-glutamate 5-semialdehyde + phosphate + NADP(+) = L-glutamyl 5-phosphate + NADPH + H(+) [RHEA:19541]
  Location: Cytoplasm
  Evidence for the pathway: by sequence model
